# 24(S),25-Epoxycholesterol
KEGG compound C15632

Properties:
Formula: C27H44O2
Exact mass: 400.3341
Mol weight: 400.6371

Classification:
Lipids > ST  Sterol lipids > ST01 Sterols > ST0101 Cholesterol and derivatives

Cross-references:
CAS: 77058-74-3
PubChem: 17396622
ChEBI: 41633
LIPIDMAPS: LMST01010012
PDB-CCD: CO1[PDBj]
NIKKAJI: J86.435H
